Data on one enzyme class from the literature (BRENDA) (part 2 of 3)
Reaction: 2 L-glutamate + NAD+ = L-glutamine + 2-oxoglutarate + NADH + H+
Natural substrates and products in Clostridium pasteurianum: L-glutamine + 2-oxoglutarate + NADH -> glutamate + NAD+ (regulatory role in biosynthesis pathways involving glutamate, early acceptor of fixed nitrogen) [Singhal 1989]; L-glutamine + 2-oxoglutarate + NADH -> glutamate + NAD+ (ammonia assimilation) [Singhal 1989]
Substrates and products in Clostridium pasteurianum: L-glutamine + 2-oxoglutarate + NADH -> L-glutamate + NAD+ (1 mol 2-oxoglutarate and 1 mol glutamine are consumed per mol NADH oxidized) [Singhal 1989]; L-glutamine + 2-oxoglutarate + NADH -> L-glutamate + NAD+ (highly specific for its substrates) [Singhal 1989]; L-glutamine + 2-oxoglutarate + NADH -> L-glutamate + NAD+ (specific for NADH) [Singhal 1989]; no activity with L-asparagine, NH4Cl, pyruvate, oxaloacetate or NADPH [Singhal 1989]; no activity with albizziin, 6-diazo-5-oxo-L-norvaline, azaserine, methionine sulfoximine, FADH or FMNH [Singhal 1989]
Cofactors in Clostridium pasteurianum: no activity with NADPH [Singhal 1989]; absence of flavin and iron [Singhal 1989]; NADH (specific for NADH as reductant) [Singhal 1989]
Metals and ions in Clostridium pasteurianum: absence of flavin and iron [Singhal 1989]
Inhibitors (-) in Clostridium pasteurianum: asparagine (slight inhibition) [Singhal 1989]; Co2+ (slight inhibition) [Singhal 1989]; Cu2+ (Cu2+ and Fe2+ are most inhibitory metal ions) [Singhal 1989]; Fe2+ (Cu2+ and Fe2+ are most inhibitory metal ions) [Singhal 1989]; glycine (slight inhibition) [Singhal 1989]; L-glutamate (4 mM, 20% inhibition, product inhibition) [Singhal 1989]; L-histidine (25 mM, 20-30% inhibition) [Singhal 1989]; methionine (25 mM L-methionine, 20-30% inhibition) [Singhal 1989]; Mg2+ (slight inhibition) [Singhal 1989]; not inhibited by Mn2+ and Ca2+ [Singhal 1989]; pyruvate (slight inhibition, analogue of 2-oxoglutarate) [Singhal 1989]; serine (25 mM L-serine, 20-30% inhibition) [Singhal 1989]; Sodium dithionite (strong inhibitory effect) [Singhal 1989]; tryptophan (25 mM L-tryptophan, 20-30% inhibition) [Singhal 1989]; Zn2+ (slight inhibition) [Singhal 1989]
KM in Clostridium pasteurianum: 0.11 mM for NADH [Singhal 1989]; 0.16 mM for L-glutamine [Singhal 1989]; 0.17 mM for 2-oxoglutarate [Singhal 1989]
Specific activity in Clostridium pasteurianum: 3.8 µmol/min/mg [Singhal 1989]
Subunits in Clostridium pasteurianum: decamer (2 * 91000 + 2 * 86000 + 2 * 68000 + 2 * 31000 + 2 * 17500, SDS-PAGE) [Singhal 1989]
Molecular weight in Clostridium pasteurianum: 17500 Da (2 * 91000 + 2 * 86000 + 2 * 68000 + 2 * 31000 + 2 * 17500, SDS-PAGE) [Singhal 1989]; 31000 Da (2 * 91000 + 2 * 86000 + 2 * 68000 + 2 * 31000 + 2 * 17500, SDS-PAGE) [Singhal 1989]; 68000 Da (2 * 91000 + 2 * 86000 + 2 * 68000 + 2 * 31000 + 2 * 17500, SDS-PAGE) [Singhal 1989]; 86000 Da (2 * 91000 + 2 * 86000 + 2 * 68000 + 2 * 31000 + 2 * 17500, SDS-PAGE) [Singhal 1989]; 91000 Da (2 * 91000 + 2 * 86000 + 2 * 68000 + 2 * 31000 + 2 * 17500, SDS-PAGE) [Singhal 1989]; 590000 Da (gel filtration) [Singhal 1989]
pH optimum in Clostridium pasteurianum: 7.2 (broad pH profile with optimum at pH 7.2) [Singhal 1989]
Temperature optimum in Clostridium pasteurianum: 30 °C (assay at) [Singhal 1989]; 50 °C [Singhal 1989]
Thermal stability in Clostridium pasteurianum: 35 °C (enzyme loses activity after incubation for 10 min) [Singhal 1989]; 50 °C (half-life: 10 min, presence of 2-oxoglutarate and L-glutamine stabilizes against thermal denaturation, whereas preincubation with NADH or L-glutamate causes more heat sensitivity) [Singhal 1989]
Stability in Clostridium pasteurianum: 2-oxoglutarate, 2-mercaptoethanol and EDTA stabilize and have a synergystic effect [Singhal 1989]; sodium dithionite and glutamine stabilize [Singhal 1989]
Purification in Clostridium pasteurianum: 58fold purification [Singhal 1989]
Natural substrates and products in Phaseolus vulgaris: L-glutamine + 2-oxoglutarate + NADH -> glutamate + NAD+ (ammonia assimilation) [Chen 1988]
Substrates and products in Phaseolus vulgaris: L-glutamine + 2-oxoglutarate + NADH -> L-glutamate + NAD+ (specific for NADH) [Chen 1988]; no activity with L-asparagine, NH4Cl, pyruvate, oxaloacetate or NADPH [Chen 1988]; L-glutamine + 2-oxoglutarate + NADH -> L-glutamate + NAD+ [Blanco 2008]
Cofactors in Phaseolus vulgaris: NADH (specific for NADH as reductant) [Chen 1988]; NADH [Blanco 2008]
Inhibitors (-) in Phaseolus vulgaris: azaserine (completely inhibited by 0.4 mM) [Chen 1988]; (2,5-dioxoimidazolidin-4-yl)urea (activity of NADH-GOGAT I significantly decreases in the presence of 10 mM allantoine) [Blanco 2008]; allopurinol (activity of NADH-GOGAT I significantly decreases in the presence of 2 mM allopurinol) [Blanco 2008]; asparagine (activity of NADH-GOGAT I significantly decreases in the presence of 10 mM asparagine) [Blanco 2008]; glutamine (activity of NADH-GOGAT I significantly decreases in the presence of 10 mM glutamine) [Blanco 2008]; the presence of asparagine, glutamine, xanthine, allantoin, allopurinol in the nutrient solution does not affect the expression of NADH-GOGAT-II in the nodules [Blanco 2008]; xanthine (activity of NADH-GOGAT I significantly decreases in the presence of 10 mM xanthine) [Blanco 2008]
KM in Phaseolus vulgaris: 0.0052 mM for NADH (NADH-GOGAT II) [Chen 1988]; 0.014 mM for NADH (NADH-GOGAT I) [Chen 1988]; 0.022 mM for 2-oxoglutarate (NADH-GOGAT I) [Chen 1988]; 0.087 mM for 2-oxoglutarate (NADH-GOGAT II) [Chen 1988]; 0.24 mM for L-glutamine (NADH-GOGAT II) [Chen 1988]; 0.77 mM for L-glutamine (NADH-GOGAT I) [Chen 1988]
Specific activity in Phaseolus vulgaris: 3.8 µmol/min/mg (NADH-GOGAT I) [Chen 1988]; 8.05 µmol/min/mg (NADH-GOGAT II) [Chen 1988]
Source tissue in Phaseolus vulgaris: root nodule (NADH-GOGAT II is twice as active as NADH-GOGAT I in mature nodules) [Chen 1988]; root nodule (NADH-GOGAT-II expression is higher than NADH-GOGAT-I during nodule development) [Blanco 2008]
Subunits in Phaseolus vulgaris: monomer (1 * 200000, SDS-PAGE) [Chen 1988]
Molecular weight in Phaseolus vulgaris: 200000 Da (NADH-GOGAT II, gel filtration) [Chen 1988]; 240000 Da (NADH-GOGAT I, gel filtration) [Chen 1988]; 241000 Da (NADH-GOGAT I and II, estimated from amino acid sequence) [Blanco 2008]
pH optimum in Phaseolus vulgaris: 8 (NADH-GOGAT I, broad pH-optimum centering at pH 8) [Chen 1988]; 8.5 (NADH-GOGAT II, narrow pH-optimum of 8.5) [Chen 1988]
Temperature optimum in Phaseolus vulgaris: 30 °C (NADH-GOGAT I/II) [Chen 1988]
pI in Phaseolus vulgaris: 6.1 (NADH-GOGAT I, estimated from amino acid sequence) [Blanco 2008]; 6.18 (NADH-GOGAT II, estimated from amino acid sequence) [Blanco 2008]
Thermal stability in Phaseolus vulgaris: very sensitive to low temperatures [Chen 1988]
Stability in Phaseolus vulgaris: 2-mercaptoethanol stabilizes [Chen 1988]; dithiothreitol stabilizes [Chen 1988]; EDTA stabilizes [Chen 1988]; highly labile enzyme activity [Chen 1988]; phenylmethylsulphonyl fluoride is used as precaution against proteolysis [Chen 1988]
Purification in Phaseolus vulgaris: 2 isoenzymes: NADH-GOGAT I with 877fold purification and NADH-GOGAT II with 631fold purification [Chen 1988]
Natural substrates and products in Prosthecochloris vibrioformis f. thiosulfatophilum: L-glutamine + 2-oxoglutarate + NADH => glutamate + NAD+ (glutamine synthetase/glutamate synthase pathway for ammonia assimilation is fafavoured by growth at low concentrations of ammonia) [Khanna 1983]; L-glutamine + 2-oxoglutarate + NADH => glutamate + NAD+ (key enzyme for glutamate production) [Khanna 1983]
Substrates and products in Prosthecochloris vibrioformis f. thiosulfatophilum: L-glutamine + 2-oxoglutarate + NADH => L-glutamate + NAD+ (highly specific for its substrates) [Khanna 1983]; L-glutamine + 2-oxoglutarate + NADH => L-glutamate + NAD+ (specific for NADH) [Khanna 1983]
Cofactors in Prosthecochloris vibrioformis f. thiosulfatophilum: flavin (flavin component) [Khanna 1983]; NADH (specific for NADH as reductant) [Khanna 1983]
Activators (+) in Prosthecochloris vibrioformis f. thiosulfatophilum: diphosphate (5 mM, stimulates activity with 36% enhancement) [Khanna 1983]; succinate (50 mM, stimulates activity by 57%) [Khanna 1983]
Inhibitors (-) in Prosthecochloris vibrioformis f. thiosulfatophilum: ADP (20 mM, about 75% inhibition) [Khanna 1983]; alanine (slight inhibition) [Khanna 1983]; AMP (20 mM, about 75% inhibition) [Khanna 1983]; arginine (20 mM, complete inhibition) [Khanna 1983]; Atebrin [Khanna 1983]; ATP (5 mM, 75% inhibition) [Khanna 1983]; glycine (48% inhibition at 10 mM, complete inhibition at 20 mM) [Khanna 1983]; leucine (10 mM, 52% inhibition) [Khanna 1983]; malate (20 mM, 30% inhibition) [Khanna 1983]; methionine (10 mM, 72% inhibition) [Khanna 1983]; cumulative inhibition by combinations of amino acids and nucleotides, cumulative feedback inhibition [Khanna 1983]; NAD+ (1 mM, 27% inhibition) [Khanna 1983]; NADP+ (1 mM, 48% inhibition) [Khanna 1983]; phenylalanine (20 mM, complete inhibition) [Khanna 1983]; proline [Khanna 1983]; pyruvate (20 mM, 20% inhibition) [Khanna 1983]; serine (10 mM, 73% inhibition) [Khanna 1983]; tryptophan (29% inhibition at 10 mM, complete inhibition at 20 mM) [Khanna 1983]; valine [Khanna 1983]
KM in Prosthecochloris vibrioformis f. thiosulfatophilum: 0.013 mM for NADH [Khanna 1983]; 0.27 mM for 2-oxoglutarate [Khanna 1983]; 0.769 mM for L-glutamine [Khanna 1983]
Specific activity in Prosthecochloris vibrioformis f. thiosulfatophilum: 4.7 µmol/min/mg [Khanna 1983]
Localisation in Prosthecochloris vibrioformis f. thiosulfatophilum: chromatophore [Khanna 1983]
Temperature optimum in Prosthecochloris vibrioformis f. thiosulfatophilum: 30 °C (assay at) [Khanna 1983]
Purification in Prosthecochloris vibrioformis f. thiosulfatophilum: 222fold purification [Khanna 1983]
Natural substrates and products in Chlamydomonas reinhardtii: L-glutamine + 2-oxoglutarate + NADH -> glutamate + NAD+ (ammonia assimilation) [Cullimore 1981]
Substrates and products in Chlamydomonas reinhardtii: L-glutamine + 2-oxoglutarate + NADH -> L-glutamate + NAD+ (highly specific for its substrates) [Marquez 1984]; L-glutamine + 2-oxoglutarate + NADH -> L-glutamate + NAD+ (specific for NADH) [Marquez 1984, Cullimore 1981]; no activity with hydroxylamine [Marquez 1984]; no activity with L-asparagine, NH4Cl, pyruvate, oxaloacetate or NADPH [Marquez 1984]
Cofactors in Chlamydomonas reinhardtii: NADH (specific for NADH as reductant) [Marquez 1984, Cullimore 1981]; no activity with NADPH [Cullimore 1981]
Inhibitors (-) in Chlamydomonas reinhardtii: 6-diazo-5-oxo-L-norleucine (76% inhibition at 5 mM) [Marquez 1984]; acridine (inhibitor of flavoenzymes, 65% inhibition) [Marquez 1984]; azaserine (75% inhibition at 5 mM) [Marquez 1984]; bathophenanthroline (50% inhibition) [Marquez 1984]; not inhibited by 1 mM cyanide or cyanate [Marquez 1984]; p-hydroxymercuribenzoate (complete inhibition at 0.1-1 mM, at 0.0005 mM 33% inhibition or 75% inhibition after preincubation in presence of glutamine and 2-oxoglutarate, substrates induce a conformation, which makes essential sulfhydryl groups more accessible to reagent) [Marquez 1984]; azaserine [Cullimore 1981]
KM in Chlamydomonas reinhardtii: 0.0076 mM for NADH [Marquez 1984]; 0.0182 mM for 2-oxoglutarate [Marquez 1984]; 0.6 mM for L-glutamine [Marquez 1984]; 0.007 mM for 2-oxoglutarate [Cullimore 1981]; 0.013 mM for NADH [Cullimore 1981]; 0.9 mM for L-glutamine [Cullimore 1981]
Specific activity in Chlamydomonas reinhardtii: 4.56 µmol/min/mg [Marquez 1984]
Molecular weight in Chlamydomonas reinhardtii: 240000 Da (sedimentation studies) [Cullimore 1981]
pH optimum in Chlamydomonas reinhardtii: 7.5 [Cullimore 1981]
Temperature optimum in Chlamydomonas reinhardtii: 30 °C (assay at) [Cullimore 1981]
Thermal stability in Chlamydomonas reinhardtii: 45 °C (10 min, 86% loss of activity) [Marquez 1984]; cold-labile enzyme [Cullimore 1981]
Stability in Chlamydomonas reinhardtii: 2-mercaptoethanol stabilizes [Cullimore 1981]; high levels of sucrose stabilize [Cullimore 1981]
Storage in Chlamydomonas reinhardtii: 4°C, a few days under air, stable [Marquez 1984]
Oxidation stability in Chlamydomonas reinhardtii: 4°C, a few days under air, stable [Marquez 1984]; sensitive to oxygen [Cullimore 1981]
Purification in Chlamydomonas reinhardtii: 350fold purification [Marquez 1984]; partial purification [Cullimore 1981]
Natural substrates and products in Arabidopsis thaliana: L-glutamine + 2-oxoglutarate + NADH + H+ -> L-glutamate + NAD+ [Konishi 2014, Kojima 2014]
Cofactors in Arabidopsis thaliana: FMN (C-terminal binding domain) [Lancien 2002]; NADH (dependent on, C-terminal binding domain) [Lancien 2002]; NADH [Konishi 2014, Kojima 2014]
Metals and ions in Arabidopsis thaliana: C-terminal binding domain for a 3Fe-4S cluster [Lancien 2002]
Activators (+) in Arabidopsis thaliana: nitrate induces the enzyme in leaves [Lancien 2002]
Function in Arabidopsis thaliana: physiological function (NADH-dependent glutamate synthase plays a key role in assimilating ammonium in the Arabidopsis root) [Konishi 2014]
Source tissue in Arabidopsis thaliana: leaf [Lancien 2002, Potel 2009]; organ specific expression pattern analysis [Lancien 2002]; root (high expression level) [Lancien 2002]; root [Potel 2009, Konishi 2014, Kojima 2014]; pollen [Konishi 2014, Kojima 2014]; shoot apical meristem [Konishi 2014, Kojima 2014]; stigma [Konishi 2014, Kojima 2014]; vascular bundle [Konishi 2014, Kojima 2014]
Variants in Arabidopsis thaliana: construction of the inactive knock-out T-DNA insertion mutant glt1-T, insertion between D315 and G316 of exon 9, mutant plants are specifically defective in growth and glutamate biosynthesis when photorespiration is repressed by 1% CO2, overview [Lancien 2002]
Subunits in Arabidopsis thaliana: x * 240000, about, DNA sequence calculation [Lancien 2002]; x * 240000 [Potel 2009]
Molecular weight in Arabidopsis thaliana: 240000 Da (x * 240000, about, DNA sequence calculation) [Lancien 2002]; 240000 Da (x * 240000) [Potel 2009]
Cloning in Arabidopsis thaliana: single copy gene glt1, expression pattern analysis [Lancien 2002]
Natural substrates and products in Oryza sativa Japonica Group: 2 L-glutamate + NAD+ <=> L-glutamine + 2-oxoglutarate + NADH + H+ [SLu 2011]
Cofactors in Oryza sativa Japonica Group: NAD+ [SLu 2011]; NADH [SLu 2011]
Metals and ions in Oryza sativa Japonica Group: Mg2+ [SLu 2011]
Function in Oryza sativa Japonica Group: physiological function (NADH-GOGAT1 insertion mutants show significant reduction in NADH-GOGAT activity in the grain. The grain weight of neither the NADH-GOGAT1 mutant nor that of the NADH-GOGAT2 mutant is significantly different from that of Nipponbare. The NADH-GOGAT1 mutant does not show a significant difference in grain protein concentration. Loss-of-function of NADH-GOGAT1 leads to an increase in glutelin acidic (14%) and basic subunits (19%). Both the NADH-GOGAT1 and the NADH-GOGAT2 mutant show higher free amino acid concentrations in their grains than does Nipponbare) [Imagawa 2018]; physiological function (the grain weight of neither the NADH-GOGAT1 mutant nor that of the NADH-GOGAT2 mutant is significantly different from that of Nipponbare. A loss of NADH-GOGAT2 function leads to an increase of almost 20% in grain protein concentration. Loss-of-function of NADH-GOGAT2 leads to an increase in concentrations of both glutelins and prolamins. The concentrations of all glutelins, their precursors, and their acidic and basic subunits in the NADH-GOGAT2 mutant increases by 27-40%. Prolamins accumulate in the grains of the NADH-GOGAT2 mutant to higher concentrations. Both the NADH-GOGAT1 and the NADH-GOGAT2 mutant show higher free amino acid concentrations in their grains than does Nipponbare) [Imagawa 2018]
Localisation in Oryza sativa Japonica Group: chloroplast [SLu 2011]; plastid (NADH-GOGAT is primarily located in plastids of non-photosynthetic tissues such as roots) [SLu 2011]
Source tissue in Oryza sativa Japonica Group: leaf [SLu 2011]; root (NADH-GOGAT is primarily located in plastids of non-photosynthetic tissues such as roots) [SLu 2011]
Variants in Oryza sativa Japonica Group: suppression of the enzyme leads to significantly increased 2-oxoglutarate levels in leaves in most co-suppressed lines compared with the wild-type, in the leaf, the 2-oxoglutarate precursor, isocitrate, shows the same trend. The contents of oxaloacetate, malate, and pyruvate are also increased in some, but not all, co-suppressed lines. The mutants show altered chlorophyll contents, phenotypes, overview [SLu 2011]
pH optimum in Oryza sativa Japonica Group: 7.5 (assay at) [SLu 2011]
Cloning in Oryza sativa Japonica Group: NADH-GOGAT1, DNA and amino acid sequence determination and analysis, phylogenetic analysis, relative real-time RT-PCR expression analysis [SLu 2011]; NADH-GOGAT2, DNA and amino acid sequence determination and analysis, phylogenetic analysis, relative real-time RT-PCR expression analysis [SLu 2011]
Substrates and products in Derxia gummosa: L-glutamine + 2-oxoglutarate + NADH -> L-glutamate + NAD+ (highly specific for its substrates) [Wang 1985]; L-glutamine + 2-oxoglutarate + NADH -> L-glutamate + NAD+ (specific for NADH) [Wang 1985]
Cofactors in Derxia gummosa: NADH (specific for NADH as reductant) [Wang 1985]
Inhibitors (-) in Derxia gummosa: ADP (10 mM, 84% inhibition) [Wang 1985]; AMP (10 mM, 61% inhibition) [Wang 1985]; aspartate (10 mM, 60% inhibition) [Wang 1985]; ATP (10 mM, 37% inhibition) [Wang 1985]; azaserine [Wang 1985]; L-glutamate (10 mM, 24% inhibition) [Wang 1985]; methionine (10 mM, 47% inhibition) [Wang 1985]; not inhibited by alanine, glycine, serine, lysine, proline, cysteine, valine, leucine, isoleucine, threonine, phenylalanine, histidine, tryptophan, asparagine, arginine, UTP, ITP, GTP [Wang 1985]; NADPH (0.2 mM, 50% inhibition) [Wang 1985]
Ki in Derxia gummosa: 0.8 mM for azaserine [Wang 1985]
KM in Derxia gummosa: 0.0096 mM for NADH [Wang 1985]; 0.024 mM for 2-oxoglutarate [Wang 1985]; 0.27 mM for L-glutamine [Wang 1985]
Specific activity in Derxia gummosa: 16 µmol/min/mg [Wang 1985]
pH optimum in Derxia gummosa: 7.5 [Wang 1985]
pH range in Derxia gummosa: 7.2-8.2 (optimal pH-range with maximum at pH 7.5) [Wang 1985]
Purification in Derxia gummosa: 167fold purification [Wang 1985]
Substrates and products in Nicotiana tabacum: L-glutamine + 2-oxoglutarate + NADH -> L-glutamate + NAD+ [Chichkova 2001]; L-glutamine + 2-oxoglutarate + NADH -> L-glutamate + NAD+ (NADH-GOGAT transferrs [5-15N] of Gln to [2-15N]-Glu as soon as 10 min after [15N]ammonium feeding in the light, while the [2-15N]Glu labeling by GOGAT is slightly delayed in darkness) [Masclaux-Daubresse 2006]
Cofactors in Nicotiana tabacum: NADH [Chichkova 2001]
Activators (+) in Nicotiana tabacum: NH4+ [Masclaux-Daubresse 2006]; NADH-GOGAT is not affected by light [Feraud 2005]
Inhibitors (-) in Nicotiana tabacum: azaserine [Masclaux-Daubresse 2006]
Specific activity in Nicotiana tabacum: enzyme specific activity of transformants is significantly greater than that of control plants [Chichkova 2001]
Source tissue in Nicotiana tabacum: leaf (low concentrations) [Chichkova 2001]; root (low concentrations, but 15-40% higher enzyme activity in the roots of transgenic plants than of control plants) [Chichkova 2001]; leaf (NADH-GOGAT occurrs at higher levels in young and nonexpanded leaves and decreases with leaf age) [Masclaux-Daubresse 2006]; seed [Feraud 2005]
Cloning in Nicotiana tabacum: overexpression of chimeric NADH-GOGAT gene from Medicago sativa fused to the CaMV 35S promoter in transgenic Nicotiana tabacum [Chichkova 2001]; transgenic tobacco lines harboring the GLU1 promoter of the Arabidopsis Fd-GOGAT fused to a GUS reporter gene, NADH-GOGAT activity decreases in old leaves by 32% to 35% [Masclaux-Daubresse 2006]; transgenic plants expressing antisense Fd-GOGAT mRNA, NADH-GOGAT activity remains low [Feraud 2005]
Substrates and products in Euglena gracilis: L-glutamine + 2-oxoglutarate + NADH -> L-glutamate + NAD+ (absolute specificity for 2-oxoglutarate) [Miyatake 1981]; L-glutamine + 2-oxoglutarate + NADH -> L-glutamate + NAD+ (highly specific for its substrates) [Miyatake 1981]; L-glutamine + 2-oxoglutarate + NADH -> L-glutamate + NAD+ (specific for NADH) [Miyatake 1981]; no activity with L-asparagine, NH4Cl, pyruvate, oxaloacetate or NADPH [Miyatake 1981]
Cofactors in Euglena gracilis: no activity with NADPH [Miyatake 1981]; NADH (specific for NADH as reductant) [Miyatake 1981]
Activators (+) in Euglena gracilis: not activated by pyridoxal 5-phosphate and pyridoxamine 5-phosphate [Miyatake 1981]
Inhibitors (-) in Euglena gracilis: azaserine (completely inhibited by 1 mM, glutamine analog) [Miyatake 1981]; not inhibited by vitamin B6-enzyme inhibitors [Miyatake 1981]
KM in Euglena gracilis: 0.015 mM for 2-oxoglutarate [Miyatake 1981]; 0.02 mM for NADH [Miyatake 1981]; 0.3 mM for L-glutamine [Miyatake 1981]
Localisation in Euglena gracilis: cytosol [Miyatake 1981]
pH optimum in Euglena gracilis: 7.5 [Miyatake 1981]
Temperature optimum in Euglena gracilis: 30 °C [Miyatake 1981]
Thermal stability in Euglena gracilis: 45 °C (rapid inactivation above) [Miyatake 1981]
Substrates and products in Vicia faba: L-glutamine + 2-oxoglutarate + NADH -> L-glutamate + NAD+ [Cordovilla 2000]
Cofactors in Vicia faba: flavin (flavoprotein) [Cordovilla 2000]; NADH [Cordovilla 2000]
Metals and ions in Vicia faba: 3Fe-4S-center (enzyme contains non-heme iron and acid-labile sulfur) [Cordovilla 2000]
Specific activity in Vicia faba: 2.66 µmol/min/mg [Cordovilla 2000]
Source tissue in Vicia faba: not found in crude soluble protein fractions from leaves or bacteroids [Cordovilla 2000]; root nodule [Cordovilla 2000]
Subunits in Vicia faba: monomer (1 * 195000, SDS-PAGE) [Cordovilla 2000]
Molecular weight in Vicia faba: 195000 Da (1 * 195000, SDS-PAGE) [Cordovilla 2000]; 222000 Da (gel filtration) [Cordovilla 2000]; 236000 Da (native PAGE) [Cordovilla 2000]
Temperature optimum in Vicia faba: 30 °C (assay at) [Cordovilla 2000]
Stability in Vicia faba: instability of enzyme during purification process [Cordovilla 2000]
Purification in Vicia faba: 74fold partial purification [Cordovilla 2000]
Natural substrates and products in Neurospora crassa: L-glutamine + 2-oxoglutarate + NADH -> glutamate + NAD+ (important role in glutamine degradation) [Romero 1986]; L-glutamine + 2-oxoglutarate + NADH -> glutamate + NAD+ (glutamine synthetase/glutamate synthase pathway for ammonia assimilation is fafavoured by growth at low concentrations of ammonia) [Hummelt 1980]
Substrates and products in Neurospora crassa: L-glutamine + 2-oxoglutarate + NADH -> L-glutamate + NAD+ [Romero 1986, Hummelt 1980]
Cofactors in Neurospora crassa: NADH [Romero 1986, Hummelt 1980]
Inhibitors (-) in Neurospora crassa: azaserine (complete inhibition) [Hummelt 1980]
Specific activity in Neurospora crassa: 4.76 µmol/min/mg [Hummelt 1980]
Variants in Neurospora crassa: three en(am)-2 mutants, lacking enzyme activity, no growth on ammonia-limited conditions [Romero 1986]
Subunits in Neurospora crassa: monomer (1 * 200000, SDS-PAGE) [Romero 1986]
Molecular weight in Neurospora crassa: 200000 Da (1 * 200000, SDS-PAGE) [Romero 1986]
Purification in Neurospora crassa: 150fold partial purification, strain am(132) [Romero 1986]; 136fold purification [Hummelt 1980]
Substrates and products in Bombyx mori: L-glutamine + 2-oxoglutarate + NADH => L-glutamate + NAD+ (specific for NADH) [Doverskog 2000]; L-glutamine + 2-oxoglutarate + NADH -> L-glutamate + NAD+ [Vanoni 1999, Vanoni 2008]
Cofactors in Bombyx mori: NADH (exclusively dependent on NADH as coenzyme) [Doverskog 2000]; NADH (specific for NADH as reductant) [Doverskog 2000]; NADH [Vanoni 1999, Vanoni 2008]
Inhibitors (-) in Bombyx mori: azaserine (completely inhibited by 1 mM, glutamine analog) [Doverskog 2000]
Source tissue in Bombyx mori: fat body [Doverskog 2000]
pH optimum in Bombyx mori: 7.5 [Doverskog 2000]
Temperature optimum in Bombyx mori: 30 °C (assay at) [Doverskog 2000]

Enzyme: EC 1.4.1.14: glutamate synthase (NADH).
Protein in Clostridium pasteurianum: strain ATCC 6013 [Singhal 1989]
Protein in Phaseolus vulgaris: 2 isoenzymes: NADH-GOGAT I and NADH-GOGAT II [Chen 1988]; cultivar Negro Jamapa [Blanco 2008]
Names used in Phaseolus vulgaris: NADH-dependent glutamate synthase [Blanco 2008]; NADH-GOGAT I (isozyme) [Blanco 2008]; NADH-GOGAT II (isozyme) [Blanco 2008]
Protein in Prosthecochloris vibrioformis f. thiosulfatophilum: studied in [Khanna 1983]
Protein in Chlamydomonas reinhardtii: studied in [Marquez 1984, Cullimore 1981]
Protein in Arabidopsis thaliana: GLT1 (Q9LV03) [Lancien 2002]; studied in [Potel 2009, Konishi 2014, Kojima 2014]
Names used in Arabidopsis thaliana: NADH-dependent glutamine-2-oxoglutarate aminotransferase [Lancien 2002]; NADH-GOGAT [Lancien 2002, Kojima 2014]; NADH-glutamate synthase [Potel 2009]; GOGAT [Konishi 2014]; NADH-dependent glutamate synthase [Konishi 2014, Kojima 2014]
Protein in Oryza sativa Japonica Group: B9FLJ1, Os01g0681900 (Q0JKD0) (B9FLJ1: isozyme GOGAT2; isozyme GOGAT1; Os01g0681900 (Q0JKD0): isozyme GOGAT1; isozyme GOGAT1) [SLu 2011]; Os05g0555600 (Q0DG35), Os01g0681900 (Q0JKD0) (Os05g0555600 (Q0DG35): isoform GOGAT2; Os01g0681900 (Q0JKD0): isoform GOGAT1) [Imagawa 2018]
Names used in Oryza sativa Japonica Group: glutamine 2-oxoglutarate aminotransferase [SLu 2011]; NADH-GOGAT [SLu 2011]; GOGAT1 [Imagawa 2018]; GOGAT2 [Imagawa 2018]; Os01g0681900 [Imagawa 2018]; Os05g0555600 [Imagawa 2018]
Protein in Derxia gummosa: obligate aerobic bacterium [Wang 1985]
Protein in Nicotiana tabacum: cv. Xanthi, transgenic tobacco that overexpress NADH-GOGAT from Medicago sativa, higher capacity to assimilate nitrogen due to a higher NADH-GOGAT activity [Chichkova 2001]; studied in [Masclaux-Daubresse 2006, Feraud 2005]
Names used in Nicotiana tabacum: NADH-GOGAT [Masclaux-Daubresse 2006, Feraud 2005]; NADH-glutamate synthase [Feraud 2005]
Protein in Euglena gracilis: Z [Miyatake 1981]
Protein in Vicia faba: studied in [Cordovilla 2000]
Protein in Neurospora crassa: strains 74-A, 73-a, fl A, fl a, am 132, en(am)-2 C24 [Romero 1986]; studied in [Hummelt 1980]
Protein in Bombyx mori: studied in [Doverskog 2000, Vanoni 1999, Vanoni 2008]
Names used in Bombyx mori: NADH-dependent glutamate synthase [Vanoni 2008]; NADH-GltS [Vanoni 2008]

References:
[Chen 1988] Chen, F.L.; Cullimore, J.V. Two isoenzymes of NADH-dependent glutamate synthase in root nodules of Phaseolus vulgaris L.. Purification, properties and activity changes during nodule development (1988), Plant Physiol., 88, 1411-1417.
[Singhal 1989] Singhal, R.K.; Krishnan, I.S.; Dua, R.D. Stabilization, purification, and characterization of glutamate synthase from Clostridium pasteurianum (1989), Biochemistry, 28, 7928-7935.
[Romero 1986] Romero, D.; Davila, G. Genetic and biochemical identification of the glutamate synthase structural gene in Neurospora crassa (1986), J. Bacteriol., 167, 1043-1047.
[Wang 1985] Wang, R.; Nicholas, D.J.D. Some properties of glutamine synthetase and glutamate synthase from Derxia gummosa (1985), Phytochemistry, 24, 1133-1139.
[Khanna 1983] Khanna, S.; Nicholas, D.J.D. Some properties of glutamine synthetase and glutamate synthase from Chlorobium vibrioforme f. thiosulfatophilum (1983), Arch. Microbiol., 134, 98-103.
[Hummelt 1980] Hummelt, G.; Mora, J. NADH-dependent glutamate synthase and nitrogen metabolism in Neurospora crassa (1980), Biochem. Biophys. Res. Commun., 92, 127-133.
[Miyatake 1981] Miyatake, K.; Kitaoka, S. NADH-dependent glutamate synthase in Euglena gracilis z (1981), Agric. Biol. Chem., 45, 1727-1729.
[Marquez 1984] Marquez, A.J.; Galvan, F.; Vega, J.M. Purification and characterization of the NADH-glutamate synthase from Chlamydomonas reinhardii (1984), Plant Sci. Lett., 34, 305-314.
[Cordovilla 2000] Cordovilla, M.P.; Perez, J.; Ligero, F.; Lluch, C.; Valpuesta, V. Partial purification and characterization of NADH-glutamate synthase from faba bean (Vicia faba) root nodules (2000), Plant Sci., 150, 121-128.
[Doverskog 2000] Doverskog, M.; Jacobsson, U.; Chapman, B.E.; Kuchel, P.W.; Häggström, L. Determination of NADH-dependent glutamate synthase (GOGAT) in Spodoptera frugiperda (Sf9) insect cells by a selective 1H/15N NMR in vitro assay (2000), J. Biotechnol., 79, 87-97.
[Vanoni 1999] Vanoni, M.A.; Curti, B. Glutamate synthase: A complex iron-sulfur flavoprotein (1999), Cell. Mol. Life Sci., 55, 617-638.
[Chichkova 2001] Chichkova, S.; Arellano, J.; Vance, C.P.; Hernandez, G. Transgenic tobacco plants that overexpress alfalfa NADH-glutamate synthase have higher carbon and nitrogen content (2001), J. Exp. Bot., 52, 2079-2087.
[Cullimore 1981] Cullimore, J.V.; Sims, A.P. Occurrence of two forms of glutamate synthase in Chlamydomonas reinhardii (1981), Phytochemistry, 20, 597-600.
[Lancien 2002] Lancien, M.; Martin, M.; Hsieh, M.H.; Leustek, T.; Goodman, H.; Coruzzi, G.M. Arabidopsis glt1-T mutant defines a role for NADH-GOGAT in the non-photorespiratory ammonium assimilatory pathway (2002), Plant J., 29, 347-358.
[Masclaux-Daubresse 2006] Masclaux-Daubresse, C.; Reisdorf-Cren, M.; Pageau, K.; Lelandais, M.; Grandjean, O.; Kronenberger, J.; Valadier, M.H.; Feraud, M.; Jouglet, T.; Suzuki, A. Glutamine synthetase-glutamate synthase pathway and glutamate dehydrogenase play distinct roles in the sink-source nitrogen cycle in tobacco (2006), Plant Physiol., 140, 444-456.
[Feraud 2005] Feraud, M.; Masclaux-Daubresse, C.; Ferrario-Mery, S.; Pageau, K.; Lelandais, M.; Ziegler, C.; Leboeuf, E.; Jouglet, T.; Viret, L.; Spampinato, A.; Paganelli, V.; Hammouda, M.B.; Suzuki, A. Expression of a ferredoxin-dependent glutamate synthase gene in mesophyll and vascular cells and functions of the enzyme in ammonium assimilation in Nicotiana tabacum (L.) (2005), Planta, 222, 667-677.
[Vanoni 2008] Vanoni, M.A.; Curti, B. Structure-function studies of glutamate synthases: a class of self-regulated iron-sulfur flavoenzymes essential for nitrogen assimilation (2008), IUBMB Life, 60, 287-300.
[Blanco 2008] Blanco, L.; Reddy, P.M.; Silvente, S.; Bucciarelli, B.; Khandual, S.; Alvarado-Affantranger, X.; Sanchez, F.; Miller, S.; Vance, C.; Lara-Flores, M. Molecular cloning, characterization and regulation of two different NADH-glutamate synthase cDNAs in bean nodules (2008), Plant Cell Environ., 31, 454-472.
[Potel 2009] Potel, F.; Valadier, M.H.; Ferrario-Mery, S.; Grandjean, O.; Morin, H.; Gaufichon, L.; Boutet-Mercey, S.; Lothier, J.; Rothstein, S.J.; Hirose, N.; Suzuki, A. Assimilation of excess ammonium into amino acids and nitrogen translocation in Arabidopsis thaliana - roles of glutamate synthases and carbamoylphosphate synthetase in leaves (2009), FEBS J., 276, 4061-4076.
[SLu 2011] SLu, Y.; Luo, F.; Yang, M.; Li, X.; Lian, X. Suppression of glutamate synthase genes significantly affects carbon and nitrogen metabolism in rice (Oryza sativa L.) (2011), Sci. China Life Sci., 54, 651-663.
[Konishi 2014] Konishi, N.; Ishiyama, K.; Matsuoka, K.; Maru, I.; Hayakawa, T.; Yamaya, T.; Kojima, S. NADH-dependent glutamate synthase plays a crucial role in assimilating ammonium in the Arabidopsis root (2014), Physiol. Plant., 152, 138-151 .
[Kojima 2014] Kojima, S.; Konishi, N.; Beier, M.P.; Ishiyama, K.; Maru, I.; Hayakawa, T.; Yamaya, T. NADH-dependent glutamate synthase participated in ammonium assimilation in Arabidopsis root (2014), Plant Signal. Behav., 9, e29402 .
[Imagawa 2018] Imagawa, F.; Minagawa, H.; Nakayama, Y.; Kanno, K.; Hayakawa, T.; Kojima, S. Tos17 insertion in NADH-dependent glutamate synthase genes leads to an increase in grain protein content in rice (2018), J. Cereal Sci., 84, 38-43 .